Ligand: Adenosine
Organism: Mus musculus

Receptors in cell-cell communication lists:
- Adora1 (Adenosine receptor A1): listed by MEBOCOST; metabolite receptor; PMID 28598776, 23956030, 31675497, 27747290, 28196272, 33067580
- Adora2a (Adenosine receptor A2a): listed by MEBOCOST; metabolite receptor; PMID 34255555, 29298852, 28598776, 23956030, 27747290, 17616786, 19635551
- Adora2b (Adenosine receptor A2b): listed by MEBOCOST; metabolite receptor; PMID 28598776, 23956030, 23540714, 25087184, 27747290, 22504483, 31570448
- Adora3 (Adenosine receptor A3): listed by MEBOCOST; metabolite receptor; PMID 23956030, 26194548, 28598776
- Slc29a1 (Equilibrative nucleoside transporter 1): listed by MEBOCOST; metabolite transporter
- Slc29a2 (Equilibrative nucleoside transporter 2): listed by MEBOCOST; metabolite transporter